Strategies to decrease ongoing oxidant burden in chronic obstructive pulmonary disease
Strategies to decrease ongoing oxidant burden in chronic obstructive pulmonary disease. Irfan Rahman, et al. Expert Rev Clin Pharmacol. ;5(3):293-309. PMC3376391, F2

ARE: Antioxidant response element; DUOX: Dual oxidase; H2O2: Hydrogen peroxide; NO: Nitric oxide; NOS: Nitric oxide synthase; O2: Superoxide radical; ONOO−: Peroxynitrite.

Possible Homo sapiens genes, matched automatically to the figure's text: AIR, CAT, KEAP1, PRX
